S-Adenosyl-L-methionine (part 3 of 3)
KEGG compound C00019

## Reactions
S-Adenosyl-L-methionine + 2-Methyl-6-solanyl-1,4-benzoquinol <=> S-Adenosyl-L-homocysteine + Plastoquinol-9 (R10709, EC 2.1.1.295)
S-Adenosyl-L-methionine + 6-Geranylgeranyl-2-methylbenzene-1,4-diol <=> S-Adenosyl-L-homocysteine + 6-Geranylgeranyl-2,3-dimethylbenzene-1,4-diol (R10710, EC 2.1.1.295)
2 S-Adenosyl-L-methionine + Adenine in rRNA <=> 2 S-Adenosyl-L-homocysteine + N6-Dimethyladenine in rRNA (R10716, EC 2.1.1.182, 2.1.1.183)
Protein glutamine + S-Adenosyl-L-methionine <=> Protein N5-methyl-L-glutamine + S-Adenosyl-L-homocysteine (R10806, EC 2.1.1.297, 2.1.1.298)
S-Adenosyl-L-methionine + m7G(5')pppRm-mRNA <=> S-Adenosyl-L-homocysteine + 5'-(N7-Methyl 5'-triphosphoguanosine)-(2'-O-methyl-purine-ribonucleotide)-(2'-O-methyl-ribonucleotide)-[mRNA] (R10812, EC 2.1.1.296)
S-Adenosyl-L-methionine + 3'-Hydroxyflavone <=> S-Adenosyl-L-homocysteine + 3'-Methoxyflavone (R10824, EC 2.1.1.42)
S-Adenosyl-L-methionine + Nocardicin G <=> 5'-Methylthioadenosine + Isonocardicin C (R10881, EC 2.5.1.38)
S-Adenosyl-L-methionine + 8-Demethyl-8-alpha-L-rhamnosyltetracenomycin C <=> S-Adenosyl-L-homocysteine + 8-Demethyl-8-(2-O-methyl-alpha-L-rhamnosyl)tetracenomycin C (R10956, EC 2.1.1.305)
S-Adenosyl-L-methionine + 8-Demethyl-8-(2-O-methyl-alpha-L-rhamnosyl)tetracenomycin C <=> S-Adenosyl-L-homocysteine + 8-Demethyl-8-(2,3-di-O-methyl-alpha-L-rhamnosyl)tetracenomycin C (R10957, EC 2.1.1.306)
S-Adenosyl-L-methionine + 8-Demethyl-8-(2,3-di-O-methyl-alpha-L-rhamnosyl)tetracenomycin C <=> S-Adenosyl-L-homocysteine + 8-Demethyl-8-(2,3,4-tri-O-methyl-alpha-L-rhamnosyl)tetracenomycin C (R10958, EC 2.1.1.307)
S-Adenosyl-L-methionine + 8-Demethyl-8-(2,3,4-tri-O-methyl-alpha-L-rhamnosyl)tetracenomycin C <=> S-Adenosyl-L-homocysteine + Elloramycin A (R10959, EC 2.1.1.-)
S-Adenosyl-L-methionine + 3-Hydroxy-5-methyl-1-naphthoate <=> S-Adenosyl-L-homocysteine + 3-Methoxy-5-methyl-1-naphthoate (R10962, EC 2.1.1.302)
S-Adenosyl-L-methionine + 2,7-Dihydroxy-5-methyl-1-naphthoate <=> S-Adenosyl-L-homocysteine + 2-Hydroxy-7-methoxy-5-methyl-1-naphthoate (R10963, EC 2.1.1.303)
S-Adenosyl-L-methionine + L-Tyrosine <=> S-Adenosyl-L-homocysteine + 3-Methyl-L-tyrosine (R10964, EC 2.1.1.304)
S-Adenosyl-L-methionine + dTDP-4-oxo-6-deoxy-D-allose <=> S-Adenosyl-L-homocysteine + dTDP-4-oxo-5-C-methyl-L-rhamnose (R11020, EC 2.1.1.-)
S-Adenosyl-L-methionine + dTDP-4-oxo-2,6-dideoxy-L-mannose <=> S-Adenosyl-L-homocysteine + dTDP-3-O-methyl-4-oxo-2,6-dideoxy-L-mannose (R11041, EC 2.1.1.-)
2 S-Adenosyl-L-methionine + dTDP-3-amino-2,3,6-trideoxy-4-keto-D-glucose <=> 2 S-Adenosyl-L-homocysteine + dTDP-3-N,N-dimethylamino-2,3,6-trideoxy-4-keto-D-glucose (R11045, EC 2.1.1.-)
Diploptene + S-Adenosyl-L-methionine + Reduced acceptor <=> Adenosylhopane + L-Methionine + Acceptor (R11112)
4 S-Adenosyl-L-methionine + Peptide 2-(3-carboxy-3-aminopropyl)-L-histidine <=> 4 S-Adenosyl-L-homocysteine + Peptide diphthine methyl ester (R11165, EC 2.1.1.314)
S-Adenosyl-L-methionine + 7-Demethylmitomycin A <=> S-Adenosyl-L-homocysteine + Mitomycin A (R11191, EC 2.1.1.316)
S-Adenosyl-L-methionine + 7-Demethylmitomycin B <=> S-Adenosyl-L-homocysteine + Mitomycin B (R11192, EC 2.1.1.316)
S-Adenosyl-L-methionine + (4E,8E)-Sphinga-4,8-dienine ceramide <=> S-Adenosyl-L-homocysteine + 9-Methyl-(4E,8E)-sphinga-4,8-dienine ceramide (R11193, EC 2.1.1.317)
S-Adenosyl-L-methionine + Protein-L-arginine <=> S-Adenosyl-L-homocysteine + Protein N(omega)-methyl-L-arginine (R11216, EC 2.1.1.319, 2.1.1.320)
S-Adenosyl-L-methionine + Protein N(omega)-methyl-L-arginine <=> S-Adenosyl-L-homocysteine + Protein N(omega),N(omega)-dimethyl-L-arginine (R11217, EC 2.1.1.319)
S-Adenosyl-L-methionine + Protein N(omega)-methyl-L-arginine <=> S-Adenosyl-L-homocysteine + Protein N(omega),N(omega)'-dimethyl-L-arginine (R11218, EC 2.1.1.320)
2 S-Adenosyl-L-methionine + Protein-L-arginine <=> 2 S-Adenosyl-L-homocysteine + Protein N(omega),N(omega)-dimethyl-L-arginine (R11219, EC 2.1.1.319)
2 S-Adenosyl-L-methionine + Protein-L-arginine <=> 2 S-Adenosyl-L-homocysteine + Protein N(omega),N(omega)'-dimethyl-L-arginine (R11220, EC 2.1.1.320)
S-Adenosyl-L-methionine + Protein-L-arginine <=> S-Adenosyl-L-homocysteine + Protein N5-methyl-L-arginine (R11221, EC 2.1.1.322)
S-Adenosyl-L-methionine + Pluviatolide <=> S-Adenosyl-L-homocysteine + Bursehernin (R11230, EC 2.1.1.323)
Paromamine + S-Adenosyl-L-methionine + Reduced acceptor <=> 4'-Oxolividamine + L-Methionine + 5'-Deoxyadenosine + Acceptor + H2O (R11274)
Neamine + S-Adenosyl-L-methionine + Reduced acceptor <=> 4'-Oxonebramine + L-Methionine + 5'-Deoxyadenosine + Acceptor + H2O (R11275)
S-Adenosyl-L-methionine + 3''-Amino-3''-deoxygentamicin A2 <=> S-Adenosyl-L-homocysteine + Gentamicin A (R11292, EC 2.1.1.-)
Gentamicin A + Methylcobalamin + S-Adenosyl-L-methionine + H+ + e- <=> Gentamicin X2 + Cob(II)alamin + 5'-Deoxyadenosine + L-Methionine (R11293, EC 2.1.1.-)
Methylcobalamin + Gentamicin X2 + S-Adenosyl-L-methionine <=> Vitamin B12 + Antibiotic G-418 + 5'-Deoxyadenosine + L-Methionine (R11294, EC 2.1.1.390, 2.1.1.-)
S-Adenosyl-L-methionine + 6-Methylsalicylyl-CoA <=> S-Adenosyl-L-homocysteine + 3,6-Dimethylsalicylyl-CoA (R11371, EC 2.1.1.-)
S-Adenosyl-L-methionine + Orsellinate-[acp] <=> S-Adenosyl-L-homocysteine + 2-Methoxyorsellinate-[acp] (R11413, EC 2.1.1.-)
S-Adenosyl-L-methionine + 3-Hydroxy-5-iodo-2-methoxyorsellinate-[acp] <=> S-Adenosyl-L-homocysteine + 5-Iodo-2,3-dimethoxyorsellinate-[acp] (R11416, EC 2.1.1.-)
2 Malonyl-CoA + Acyl-carrier protein + 2 NADPH + 2 H+ + S-Adenosyl-L-methionine <=> (S)-2-Methylbutanoyl-[acp] + 2 CoA + 2 CO2 + 2 NADP+ + S-Adenosyl-L-homocysteine + H2O (R11445, EC 2.3.1.244)
S-Adenosyl-L-methionine + dTDP-4-amino-2,3,4,6-tetradeoxy-D-glucose <=> S-Adenosyl-L-homocysteine + dTDP-4-(methylamino)-2,3,4,6-tetradeoxy-D-glucose (R11452, EC 2.1.1.324)
S-Adenosyl-L-methionine + dTDP-4-(methylamino)-2,3,4,6-tetradeoxy-D-glucose <=> S-Adenosyl-L-homocysteine + dTDP-D-forosamine (R11453, EC 2.1.1.324)
S-Adenosyl-L-methionine + dTDP-L-rhamnose <=> S-Adenosyl-L-homocysteine + dTDP-3-O-methyl-beta-L-rhamnose (R11469, EC 2.1.1.-)
S-Adenosyl-L-methionine + dTDP-4-amino-2,4-dideoxy-beta-L-xylose <=> S-Adenosyl-L-homocysteine + dTDP-4-methylamino-2,4-dideoxy-beta-L-xylose (R11476, EC 2.1.1.-)
S-Adenosyl-L-methionine + Bacteriochlorophyllide c + H2O <=> 7-(Hydroxymethyl)bacteriochlorophyllide c + 5'-Deoxyadenosine + L-Methionine (R11484, EC 1.17.98.2)
Magnesium protoporphyrin monomethyl ester + 3 S-Adenosyl-L-methionine + H2O <=> Divinylprotochlorophyllide + 3 5'-Deoxyadenosine + 3 H2O (R11494, EC 1.21.98.3)
8-Ethyl-12-methyl-3-vinylbacteriochlorophyllide d + S-Adenosyl-L-methionine <=> 8,12-Diethyl-3-vinylbacteriochlorophyllide d + S-Adenosyl-L-homocysteine (R11507, EC 2.1.1.331)
8,12-Diethyl-3-vinylbacteriochlorophyllide d + S-Adenosyl-L-methionine <=> 12-Ethyl-8-propyl-3-vinylbacteriochlorophyllide d + S-Adenosyl-L-homocysteine (R11508, EC 2.1.1.332)
12-Ethyl-8-propyl-3-vinylbacteriochlorophyllide d + S-Adenosyl-L-methionine <=> 12-Ethyl-8-isobutyl-3-vinylbacteriochlorophyllide d + S-Adenosyl-L-homocysteine (R11509, EC 2.1.1.332)
S-Adenosyl-L-methionine + 4-Amino-anhydrotetracycline <=> S-Adenosyl-L-homocysteine + 4-Methylamino-4-de(dimethylamino)anhydrotetracycline (R11520, EC 2.1.1.335)
S-Adenosyl-L-methionine + 4-Methylamino-4-de(dimethylamino)anhydrotetracycline <=> S-Adenosyl-L-homocysteine + Anhydrotetracycline (R11521, EC 2.1.1.335)
S-Adenosyl-L-methionine + Phenazine-1-carboxylate + H+ <=> S-Adenosyl-L-homocysteine + 5-Methylphenazine-1-carboxylate (R11533, EC 2.1.1.327)
S-Adenosyl-L-methionine + N-Demethylindolmycin <=> S-Adenosyl-L-homocysteine + Indolmycin (R11534, EC 2.1.1.328)
S-Adenosyl-L-methionine + (-)-5'-Demethylyatein <=> S-Adenosyl-L-homocysteine + Dihydroanhydropodorhizol (R11545, EC 2.1.1.330)
S-Adenosyl-L-methionine + Methanethiol <=> S-Adenosyl-L-homocysteine + Dimethyl sulfide (R11546, EC 2.1.1.334)
S-Adenosyl-L-methionine + Cobalt-factor III + Reduced acceptor <=> S-Adenosyl-L-homocysteine + Cobalt-precorrin 4 + Acceptor (R11580, EC 2.1.1.272)
S-Adenosyl-L-methionine + (S)-Reticuline <=> S-Adenosyl-L-homocysteine + (S)-Tembetarine (R11595, EC 2.1.1.337)
4-Hydroxy-2,2'-bipyrrole-5-carbaldehyde + S-Adenosyl-L-methionine <=> 4-Methoxy-2,2'-bipyrrole-5-carbaldehyde + S-Adenosyl-L-homocysteine (R11670, EC 2.1.1.-)
Deacetylisoipecoside + S-Adenosyl-L-methionine <=> 6-O-Methyldeacetylisoipecoside + S-Adenosyl-L-homocysteine (R11681, EC 2.1.1.-)
7'-O-Demethylcephaeline + S-Adenosyl-L-methionine <=> Cephaeline + S-Adenosyl-L-homocysteine (R11685, EC 2.1.1.395, 2.1.1.-)
Cephaeline + S-Adenosyl-L-methionine <=> Emetine + S-Adenosyl-L-homocysteine (R11686, EC 2.1.1.396, 2.1.1.-)
4'-O-Desmethyl-3-O-acetylpapaveroxine + S-Adenosyl-L-methionine <=> 3-O-Acetylpapaveroxine + S-Adenosyl-L-homocysteine (R11692, EC 2.1.1.352, 2.1.1.-)
2 S-Adenosyl-L-methionine + 3-(Aminomethyl)indole <=> 2 S-Adenosyl-L-homocysteine + Gramine (R11697, EC 2.1.1.340)
S-Adenosyl-L-methionine + 3-(Aminomethyl)indole <=> S-Adenosyl-L-homocysteine + (1H-Indol-3-yl)-N-methylmethanamine (R11698, EC 2.1.1.340)
S-Adenosyl-L-methionine + (1H-Indol-3-yl)-N-methylmethanamine <=> S-Adenosyl-L-homocysteine + Gramine (R11699, EC 2.1.1.340)
2 S-Adenosyl-L-methionine + Heme + 2 Reduced flavodoxin <=> S-Adenosyl-L-homocysteine + L-Methionine + 5'-Deoxyadenosine + Anaerobilin + Fe2+ + 2 Oxidized flavodoxin (R11700, EC 2.1.1.342)
2 S-Adenosyl-L-methionine + Bacteriochlorophyllide c + H2O <=> Bacteriochlorophyllide e + 2 5'-Deoxyadenosine + 2 L-Methionine (R11710, EC 1.17.98.2)
(S)-Norreticuline + S-Adenosyl-L-methionine <=> (S)-Norlaudanine + S-Adenosyl-L-homocysteine (R11731, EC 2.1.1.-)
(S)-Norlaudanine + S-Adenosyl-L-methionine <=> (S)-Tetrahydropapaverine + S-Adenosyl-L-homocysteine (R11740)
2 S-Adenosyl-L-methionine + 8-Amino-8-demethylriboflavin <=> 2 S-Adenosyl-L-homocysteine + Roseoflavin (R11778, EC 2.1.1.343)
S-Adenosyl-L-methionine + 8-Amino-8-demethylriboflavin <=> S-Adenosyl-L-homocysteine + 8-Demethyl-8-(methylamino)riboflavin (R11779, EC 2.1.1.343)
S-Adenosyl-L-methionine + 8-Demethyl-8-(methylamino)riboflavin <=> S-Adenosyl-L-homocysteine + Roseoflavin (R11780, EC 2.1.1.343)
3 S-Adenosyl-L-methionine + Ornithine lipid <=> 3 S-Adenosyl-L-homocysteine + N,N,N-Trimethylornithine lipid (R11797, EC 2.1.1.344)
S-Adenosyl-L-methionine + Ornithine lipid <=> S-Adenosyl-L-homocysteine + N-Methylornithine lipid (R11798, EC 2.1.1.344)
S-Adenosyl-L-methionine + N-Methylornithine lipid <=> S-Adenosyl-L-homocysteine + N,N-Dimethylornithine lipid (R11799, EC 2.1.1.344)
S-Adenosyl-L-methionine + N,N-Dimethylornithine lipid <=> S-Adenosyl-L-homocysteine + N,N,N-Trimethylornithine lipid (R11800, EC 2.1.1.344)
Aminoimidazole ribotide + S-Adenosyl-L-methionine + Reduced acceptor <=> 5-Hydroxybenzimidazole + 5'-Deoxyadenosine + L-Methionine + Formate + Ammonia + Orthophosphate + Acceptor (R11919, EC 4.1.99.23)
2 S-Adenosyl-L-methionine + Norbaeocystin <=> 2 S-Adenosyl-L-homocysteine + Psilocybin (R11934, EC 2.1.1.345)
S-Adenosyl-L-methionine + Norbaeocystin <=> S-Adenosyl-L-homocysteine + Baeocystin (R11935, EC 2.1.1.345)
S-Adenosyl-L-methionine + Baeocystin <=> S-Adenosyl-L-homocysteine + Psilocybin (R11936, EC 2.1.1.345)
S-Adenosyl-L-methionine + Adenine in U6 snRNA <=> S-Adenosyl-L-homocysteine + N6-Methyladenine in U6 snRNA (R11953, EC 2.1.1.346)
S-Adenosyl-L-methionine + (+)-Kolavelool <=> S-Adenosyl-L-homocysteine + (+)-O-Methylkolavelool (R11954, EC 2.1.1.347)
Fe-coproporphyrin III + 2 S-Adenosyl-L-methionine <=> Heme + 2 CO2 + 2 5'-Deoxyadenosine + 2 L-Methionine (R12002, EC 1.3.98.6)
S-Adenosyl-L-methionine + Adenine in mRNA <=> S-Adenosyl-L-homocysteine + N6-Methyladenine in mRNA (R12011, EC 2.1.1.348)
17-O-Acetylnorajmaline + S-Adenosyl-L-methionine <=> 17-O-Acetylajmaline + S-Adenosyl-L-homocysteine (R12138)
S-Adenosyl-L-methionine + 1,6-Didemethyltoxoflavin <=> S-Adenosyl-L-homocysteine + Reumycin (R12157, EC 2.1.1.349)
S-Adenosyl-L-methionine + Reumycin <=> S-Adenosyl-L-homocysteine + Toxoflavine (R12158, EC 2.1.1.349)
5-Amino-6-(1-D-ribitylamino)uracil + L-Tyrosine + S-Adenosyl-L-methionine <=> 5-Amino-5-(4-hydroxybenzyl)-6-(D-ribitylimino)-5,6-dihydrouracil + Iminoglycine + L-Methionine + 5'-Deoxyadenosine (R12161, EC 2.5.1.147)
5-Amino-5-(4-hydroxybenzyl)-6-(D-ribitylimino)-5,6-dihydrouracil + S-Adenosyl-L-methionine <=> 7,8-Didemethyl-8-hydroxy-5-deazariboflavin + Ammonia + L-Methionine + 5'-Deoxyadenosine (R12162, EC 4.3.1.32)
Naringenin + S-Adenosyl-L-methionine <=> Isosakuranetin + S-Adenosyl-L-homocysteine (R12213, EC 2.1.1.231)
2 S-Adenosyl-L-methionine + Menaquinone + Reduced flavodoxin <=> S-Adenosyl-L-homocysteine + L-Methionine + 5'-Deoxyadenosine + 8-Methylmenaquinone + Oxidized flavodoxin (R12238, EC 2.1.1.350)
2 S-Adenosyl-L-methionine + 2-Demethylmenaquinone + Reduced flavodoxin <=> S-Adenosyl-L-homocysteine + L-Methionine + 5'-Deoxyadenosine + 2-Demethyl-8-methylmenaquinone + Oxidized flavodoxin (R12239, EC 2.1.1.350)
Narcotoline + S-Adenosyl-L-methionine <=> alpha-Narcotine + S-Adenosyl-L-homocysteine (R12262, EC 2.1.1.352)
S-Adenosyl-L-methionine + Nocamycin E <=> S-Adenosyl-L-homocysteine + Nocamycin I (R12263, EC 2.1.1.351)
S-Adenosyl-L-methionine + Xanthohumol <=> S-Adenosyl-L-homocysteine + 4-O-Methylxanthohumol (R12264, EC 2.1.1.339)
S-Adenosyl-L-methionine + Demethylluteothin <=> S-Adenosyl-L-homocysteine + Luteothin (R12336, EC 2.1.1.353)
S-Adenosyl-L-methionine + D-Histidine <=> (2S)-2-Amino-4-{[(1R)-1-carboxy-2-(1H-imidazol-4-yl)ethyl]amino}butanoate + 5'-Methylthioadenosine (R12341, EC 2.5.1.152)
Cyclo(L-Trp-L-Phe) + S-Adenosyl-L-methionine <=> N-Methyl-cyclo(L-Trp-L-Phe) + S-Adenosyl-L-homocysteine (R12414, EC 2.1.1.-)
[Lipoyl-carrier protein E2]-N6-octanoyl-L-lysine + [Fe-S] cluster scaffold protein carrying a [4Fe-4S]2+ cluster + 2 S-Adenosyl-L-methionine + 2 Reduced [2Fe-2S] ferredoxin + 8 H+ <=> Enzyme N6-(dihydrolipoyl)lysine + [Fe-S] cluster scaffold protein + 2 Hydrogen sulfide + 4 Fe2+ + 2 L-Methionine + 2 5'-Deoxyadenosine + 2 Oxidized [2Fe-2S] ferredoxin (R12423, EC 2.8.1.8)
[Glycine cleavage system H]-N6-octanoyl-L-lysine + [Fe-S] cluster scaffold protein carrying a [4Fe-4S]2+ cluster + 2 S-Adenosyl-L-methionine + 2 Reduced [2Fe-2S] ferredoxin + 8 H+ <=> Dihydrolipoylprotein + [Fe-S] cluster scaffold protein + 2 Hydrogen sulfide + 4 Fe2+ + 2 L-Methionine + 2 5'-Deoxyadenosine + 2 Oxidized [2Fe-2S] ferredoxin (R12424, EC 2.8.1.8)
Glandicoline B + S-Adenosyl-L-methionine <=> Meleagrin + S-Adenosyl-L-homocysteine (R12443, EC 2.1.1.-)
N1-Hydroxy-roquefortine C + S-Adenosyl-L-methionine <=> Roquefortine F + S-Adenosyl-L-homocysteine (R12447, EC 2.1.1.-)
S-Adenosyl-L-methionine + Cycloartenol <=> S-Adenosyl-L-homocysteine + Cyclolaudenol (R12458, EC 2.1.1.142)
2 S-Adenosyl-L-methionine + Cytidine 5'-{[hydroxy(2-hydroxyethyl)phosphonoyl]phosphate} + Reduced acceptor <=> S-Adenosyl-L-homocysteine + 5'-Deoxyadenosine + L-Methionine + Cytidine 5'-({hydroxy[(S)-2-hydroxypropyl]phosphonoyl}phosphate) + Acceptor (R12497, EC 2.1.1.308)
S-Adenosyl-L-methionine + trans,trans-Farnesyl diphosphate <=> S-Adenosyl-L-homocysteine + Pre-sodorifen diphosphate (R12524, EC 2.1.1.363)
[Sulfatase]-L-serine + S-Adenosyl-L-methionine <=> [Sulfatase]-3-oxo-L-alanine + 5'-Deoxyadenosine + L-Methionine (R12569, EC 1.1.98.7)
S-Adenosyl-L-methionine + 3,3'-Di-O-methyl-4alpha-mannobiose <=> S-Adenosyl-L-homocysteine + 1,3,3'-Tri-O-methyl-4alpha-mannobiose (R12632, EC 2.1.1.365)
S-Adenosyl-L-methionine + 3-Demethylubiquinol <=> S-Adenosyl-L-homocysteine + Ubiquinol (R12657, EC 2.1.1.64)
S-Adenosyl-L-methionine + (2R)-2-Hydroxy-4-(methylsulfanyl)butanoate <=> S-Adenosyl-L-homocysteine + (2R)-4-(Dimethylsulfaniumyl)-2-hydroxybutanoate (R12666, EC 2.1.1.373)
S-Adenosyl-L-methionine + 2-Heptyl-4-hydroxyquinoline-N-oxide <=> S-Adenosyl-L-homocysteine + 2-Heptyl-1-methoxyquinolin-4(1H)-one (R12667, EC 2.1.1.374)
C-Terminal [mycofactocin precursor peptide]-glycyl-L-valyl-L-tyrosine + S-Adenosyl-L-methionine <=> C-Terminal [mycofactocin precursor peptide]-glycyl-L-valyl-4-[2-aminoethenyl]phenol + CO2 + 5'-Deoxyadenosine + L-Methionine (R12724, EC 1.3.98.7)
C-Terminal [mycofactocin precursor peptide]-glycyl-3-amino-5-[(4-hydroxyphenyl)methyl]-4,4-dimethylpyrrolidin-2-one + 5'-Deoxyadenosine + L-Methionine + Acceptor <=> C-Terminal [mycofactocin precursor peptide]-glycyl-L-valyl-4-[2-aminoethenyl]phenol + S-Adenosyl-L-methionine + Reduced acceptor (R12750, EC 4.1.99.26)
1'-Hydroxy-1',2'-dihydro-beta,psi-caroten-4'-one + S-Adenosyl-L-methionine <=> Thiothece-474 + S-Adenosyl-L-homocysteine (R12753, EC 2.1.1.210)
2 S-Adenosyl-L-methionine + Protein-L-arginine + Reduced acceptor <=> S-Adenosyl-L-homocysteine + L-Methionine + 5'-Deoxyadenosine + Protein-(5S)-C-methyl-L-arginine + Acceptor (R12788, EC 2.1.1.379)
S-Adenosyl-L-methionine + Esculetin <=> S-Adenosyl-L-homocysteine + Isoscopoletin (R12842, EC 2.1.1.-)
S-Adenosyl-L-methionine + Isoscopoletin <=> S-Adenosyl-L-homocysteine + Scoparone (R12843, EC 2.1.1.-)
S-Adenosyl-L-methionine + Esculetin <=> S-Adenosyl-L-homocysteine + Scopoletin (R12844, EC 2.1.1.-)
S-Adenosyl-L-methionine + 5-Hydroxybenzimidazole <=> S-Adenosyl-L-homocysteine + 5-Methoxybenzimidazole (R12854, EC 2.1.1.405, 2.1.1.-)
S-Adenosyl-L-methionine + Arsenic triglutathione + Thioredoxin + 2 H2O <=> S-Adenosyl-L-homocysteine + Methanearsonous acid + 3 Glutathione + Thioredoxin disulfide (R12917, EC 2.1.1.137)
2 S-Adenosyl-L-methionine + Arsenic triglutathione + 2 Thioredoxin + H2O <=> 2 S-Adenosyl-L-homocysteine + Dimethylarsinous acid + 3 Glutathione + 2 Thioredoxin disulfide (R12918, EC 2.1.1.137)
3 S-Adenosyl-L-methionine + Arsenic triglutathione + 3 Thioredoxin <=> 3 S-Adenosyl-L-homocysteine + Trimethylarsane + 3 Glutathione + 3 Thioredoxin disulfide (R12919, EC 2.1.1.137)
S-Adenosyl-L-methionine + 3-Amino-2,4-dihydroxybenzoate <=> S-Adenosyl-L-homocysteine + 3-Amino-2-hydroxy-4-methoxybenzoate (R12928, EC 2.1.1.380)
S-Adenosyl-L-methionine + L-Arginine <=> S-Adenosyl-L-homocysteine + N(omega)-Methyl-L-arginine (R12929, EC 2.1.1.381)
S-Adenosyl-L-methionine <=> L-Homoserine lactone + 5'-Methylthioadenosine (R13107, EC 4.4.1.42)
S-Adenosyl-L-methionine + 5-Dehydro-6-demethoxy-6-hydroxyfumagillol <=> S-Adenosyl-L-homocysteine + 5-Dehydrofumagillol (R13123, EC 2.1.1.387)
2 2,3-Bis-(O-phytanyl)-sn-glycero-phospholipid + 4 S-Adenosyl-L-methionine + 2 Reduced acceptor <=> Glycerol dibiphytanyl glycerol tetraether phospholipid + 4 L-Methionine + 4 5'-Deoxyadenosine + 2 Acceptor (R13130, EC 1.21.98.5)
2,3-Bis-(O-phytanyl)-sn-glycero-phospholipid + 2 S-Adenosyl-L-methionine + Reduced acceptor <=> Macrocyclic archaeol phospholipid + 2 L-Methionine + 2 5'-Deoxyadenosine + Acceptor (R13131, EC 1.21.98.5)
Gentamicin X2 + 2 S-Adenosyl-L-methionine + Reduced acceptor <=> Antibiotic G-418 + 5'-Deoxyadenosine + L-Methionine + S-Adenosyl-L-homocysteine + Acceptor (R13180, EC 2.1.1.390)
S-Adenosyl-L-methionine + Cob(I)alamin <=> S-Adenosyl-L-homocysteine + Methylcobalamin (R13182, EC 2.1.1.106, 2.1.1.308)
S-Adenosyl-L-methionine + Demethylgadusol <=> S-Adenosyl-L-homocysteine + Gadusol (R13236, EC 2.1.1.391)
10-Hydroxystrychnine + S-Adenosyl-L-methionine <=> beta-Colubrine + S-Adenosyl-L-homocysteine (R13339, EC 2.1.1.397)
S-Adenosyl-L-methionine + Ajmaline <=> S-Adenosyl-L-homocysteine + 4-Methylajmaline (R13356, EC 2.1.1.393)
(2R,3R,5R)-2-(S-Pantetheinyl)-carbapenam-3-carboxylate + 2 S-Adenosyl-L-methionine + Reduced acceptor <=> (2R,3R,5S,6R)-6-(Methyl)-2-(S-pantetheinyl)-carbapenam-3-carboxylate + S-Adenosyl-L-homocysteine + 5'-Deoxyadenosine + L-Methionine + Acceptor (R13357, EC 2.1.1.394)
(2R,3R,5S,6R)-6-(Methyl)-2-(S-pantetheinyl)-carbapenam-3-carboxylate + 2 S-Adenosyl-L-methionine + Reduced acceptor <=> (2R,3R,5S,6R)-6-(Ethyl)-2-(S-pantetheinyl)-carbapenam-3-carboxylate + S-Adenosyl-L-homocysteine + 5'-Deoxyadenosine + L-Methionine + Acceptor (R13358, EC 2.1.1.394)
S-Adenosyl-L-methionine + Reduced acceptor <=> 5'-Deoxyadenosin-5'-yl radical + L-Methionine + Acceptor (R13373, EC 5.3.99.13)
dAMP + S-Adenosyl-L-methionine <=> 4'-Phospho-dehydrooxetanocin + 5'-Deoxyadenosine + L-Methionine (R13375, EC 5.3.99.13)
Methylcobalamin + Cytidine 5'-{[hydroxy(2-hydroxyethyl)phosphonoyl]phosphate} + S-Adenosyl-L-methionine <=> Vitamin B12 + Cytidine 5'-({hydroxy[(S)-2-hydroxypropyl]phosphonoyl}phosphate) + 5'-Deoxyadenosine + L-Methionine (R13410, EC 2.1.1.308)
2 S-Adenosyl-L-methionine + N-Acetyldemethylphosphinothricin + Reduced acceptor <=> S-Adenosyl-L-homocysteine + 5'-Deoxyadenosine + L-Methionine + N-Acetylphosphinothricin + Acceptor (R13411, EC 2.1.1.326)
Methylcobalamin + N-Acetyldemethylphosphinothricin + S-Adenosyl-L-methionine <=> Vitamin B12 + N-Acetylphosphinothricin + 5'-Deoxyadenosine + L-Methionine (R13412, EC 2.1.1.326)
2 S-Adenosyl-L-methionine + N-Acetyldemethylphosphinothricin tripeptide + Reduced acceptor <=> S-Adenosyl-L-homocysteine + 5'-Deoxyadenosine + L-Methionine + N-Acetylbialaphos + Acceptor (R13413, EC 2.1.1.326)
Methylcobalamin + (2R,3R,5S)-2-(S-Pantetheinyl)-carbapenam-3-carboxylate + S-Adenosyl-L-methionine <=> Vitamin B12 + (2R,3R,5S,6R)-6-(Methyl)-2-(S-pantetheinyl)-carbapenam-3-carboxylate + 5'-Deoxyadenosine + L-Methionine (R13414, EC 2.1.1.394)
Methylcobalamin + (2R,3R,5S,6R)-6-(Methyl)-2-(S-pantetheinyl)-carbapenam-3-carboxylate + S-Adenosyl-L-methionine <=> Vitamin B12 + (2R,3R,5S,6R)-6-(Ethyl)-2-(S-pantetheinyl)-carbapenam-3-carboxylate + 5'-Deoxyadenosine + L-Methionine (R13415, EC 2.1.1.394)
S-Adenosyl-L-methionine + 3'-Hydroxyisoflavone <=> S-Adenosyl-L-homocysteine + 3'-Methoxyisoflavone (R13427, EC 2.1.1.398)
S-Adenosyl-L-methionine + Resveratrol <=> S-Adenosyl-L-homocysteine + 4'-O-Methyl-trans-resveratrol (R13428, EC 2.1.1.399)
S-Adenosyl-L-methionine + NAD+ <=> 5'-Methylthioadenosine + (4aR,7S)-2-(Adenosyl(5')diphospho(5)ribosyl)-7-amino-4-carbamoyl-4a,5,6,7-tetrahydro-2H-cyclopenta[c]pyridine-7-carboxylate (R13435, EC 2.5.1.161)
S-Adenosyl-L-methionine + 6-Carboxymethyl-5-methyl-4-hydroxypyridin-2-ol <=> S-Adenosyl-L-homocysteine + 6-Carboxymethyl-3,5-dimethyl-4-hydroxypyridin-2-ol (R13499, EC 2.1.1.400)
S-Adenosyl-L-methionine + Nicotinate <=> S-Adenosyl-L-homocysteine + Methyl nicotinate (R13500, EC 2.1.1.401)
S-Adenosyl-L-methionine + N-Acetylneuraminate <=> S-Adenosyl-L-homocysteine + N-Acetyl-8-O-methyl-neuraminate (R13501, EC 2.1.1.402)
S-Adenosyl-L-methionine + Ecgonone <=> S-Adenosyl-L-homocysteine + Ecgonone methyl ester (R13502, EC 2.1.1.403)
Pantetheine + (3S,5S)-Carbapenam-3-carboxylic acid + S-Adenosyl-L-methionine <=> (2R,3R,5S)-2-(S-Pantetheinyl)-carbapenam-3-carboxylate + 5'-Deoxyadenosine + L-Methionine (R13537, EC 4.4.1.44)
Pantetheine + (5R)-Carbapen-2-em-3-carboxylate + S-Adenosyl-L-methionine <=> 6-Desethyl-OA-6129 A + 5'-Deoxyadenosine + L-Methionine (R13538, EC 4.4.1.44)
(11R)-Carlactonoic acid + S-Adenosyl-L-methionine <=> (11R)-Methyl carlactonoate + S-Adenosyl-L-homocysteine (R13561, EC 2.1.1.-)

## Pathways
Monobactam biosynthesis (map00261)
Cysteine and methionine metabolism (map00270)
Arginine and proline metabolism (map00330)
One carbon pool by folate (map00670)
Zeatin biosynthesis (map00908)
Biosynthesis of various plant secondary metabolites (map00999)
Biosynthesis of plant secondary metabolites (map01060)
Biosynthesis of plant hormones (map01070)
Metabolic pathways (map01100)
Biosynthesis of secondary metabolites (map01110)
Biosynthesis of amino acids (map01230)
Biosynthesis of cofactors (map01240)
Sulfur relay system (map04122)
Efferocytosis (map04148)
Folate transport and metabolism (map04981)
Chemical carcinogenesis - reactive oxygen species (map05208)

## Modules
Methionine salvage pathway (M00034)
Methionine degradation (M00035)
Polyamine biosynthesis, arginine => agmatine => putrescine => spermidine (M00133)
Ethylene biosynthesis, methionine => ethylene (M00368)
Cysteine biosynthesis, methionine => cysteine (M00609)
Mugineic acid biosynthesis, methionine => 3-epihydroxymugineic acid (M00953)

## Networks
Efferocytosis (nt06535)

## Classification
Compounds with biological roles > Vitamins and cofactors > Cofactors > Coenzymes

## Cross-references
CAS: 29908-03-0
PubChem: 3321
ChEBI: 15414 67040
KNApSAcK: C00007347
PDB-CCD: SAM[PDBj]
J-GLOBAL: J23.293I
